Hierarchy: CD Molecules
KEGG BRITE hierarchy ko04090

[Proteins]
K06448 CD1a; CD1A antigen, a polypeptide [HSA:909]
K06448 CD1b; CD1B antigen, b polypeptide [HSA:910]
K06448 CD1c; CD1C antigen, c polypeptide [HSA:911]
K06448 CD1d; CD1D antigen, d polypeptide [HSA:912]
K06448 CD1e; CD1E antigen, e polypeptide [HSA:913]
K06449 CD2; CD2 antigen (p50), sheep red blood cell receptor [HSA:914]
K06450 CD3d; CD3D antigen, delta polypeptide (TiT3 complex) [HSA:915]
K06451 CD3e; CD3E antigen, epsilon polypeptide (TiT3 complex) [HSA:916]
K06452 CD3g; CD3G antigen, gamma polypeptide (TiT3 complex) [HSA:917]
K06454 CD4; CD4 antigen (p55) [HSA:920]
K06455 CD5; CD5 antigen (p56-62) [HSA:921]
K06456 CD6; CD6 antigen [HSA:923]
K06457 CD7; CD7 antigen (p41) [HSA:924]
K06458 CD8a; CD8 antigen, alpha polypeptide (p32) [HSA:925]
K06459 CD8b, CD8B1; CD8 antigen, beta polypeptide 1 (p37) [HSA:926]
K06460 CD9; CD9 antigen (p24) [HSA:928]
K01389 CD10, MME; membrane metallo-endopeptidase [HSA:4311]
K05718 CD11a, ITGAL; integrin, alpha L [HSA:3683]
K06461 CD11b, ITGAM; integrin, alpha M [HSA:3684]
K06462 CD11c, ITGAX; integrin, alpha X [HSA:3687]
K06594 CD11d, ITGAD; integrin, alpha D [HSA:3681]
K11140 CD13, ANPEP; alanyl (membrane) aminopeptidase [HSA:290]
K04391 CD14; CD14 antigen [HSA:929]
K06463 CD16a, FCGR3A; Fc fragment of IgG, low affinity IIIa, receptor for (CD16) [HSA:2214]
K06463 CD16b, FCGR3B; Fc fragment of IgG, low affinity IIIb, receptor for (CD16) [HSA:2215]
K06464 CD18, ITGB2; integrin, beta 2 [HSA:3689]
K06465 CD19; CD19 antigen [HSA:930]
K06466 CD20, MS4A1; membrane-spanning 4-domains, subfamily A, member 1 [HSA:931]
K04012 CD21, CR2; complement component (3d/Epstein Barr virus) receptor 2 [HSA:1380]
K06467 CD22; CD22 antigen [HSA:933]
K06468 CD23, FCER2; Fc fragment of IgE, low affinity II, receptor for (CD23A) [HSA:2208]
K06469 CD24; CD24 antigen (small cell lung carcinoma cluster 4 antigen) [HSA:100133941]
K05068 CD25, IL2RA; interleukin 2 receptor, alpha [HSA:3559]
K01278 CD26, DPP4; dipeptidylpeptidase 4 [HSA:1803]
K05144 CD27, TNFRSF7; tumor necrosis factor receptor superfamily, member 7 [HSA:939]
K06470 CD28; CD28 antigen (Tp44) [HSA:940]
K05719 CD29, ITGB1; integrin, beta 1 [HSA:3688]
K05145 CD30, TNFRSF8; tumor necrosis factor receptor superfamily, member 8 [HSA:943]
K06471 CD31, PECAM1; platelet/endothelial cell adhesion molecule (CD31 antigen) [HSA:5175]
K06472 CD32a, FCGR2A; Fc fragment of IgG, low affinity IIa, receptor for (CD32) [HSA:2212]
K12560 CD32b, FCGR2B; Fc fragment of IgG, low affinity IIb, receptor for (CD32) [HSA:2213]
K16824 CD32c, FCGR2C; Fc fragment of IgG, low affinity IIc, receptor for (CD32) [HSA:9103]
K06473 CD33; CD33 antigen (gp67) [HSA:945]
K06474 CD34; CD34 antigen [HSA:947]
K04011 CD35, CR1; complement component (3b/4b) receptor 1 [HSA:1378]
K06259 CD36; CD36 antigen (collagen type I receptor, thrombospondin receptor) [HSA:948]
K06475 CD37; CD37 antigen [HSA:951]
K01242 CD38; CD38 antigen (p45) [HSA:952]
K01510 CD39, ENTPD1; ectonucleoside triphosphate diphosphohydrolase 1 [HSA:953]
K03160 CD40; tumor necrosis factor receptor superfamily, member 5 [HSA:958]
K06476 CD41, ITGA2B; integrin, alpha 2b [HSA:3674]
K06263 CD42a, GP9; glycoprotein IX (platelet) [HSA:2815]
K06261 CD42b, GP1BA; glycoprotein Ib (platelet), alpha polypeptide [HSA:2811]
K06262 CD42c, GP1BB; glycoprotein Ib (platelet), beta polypeptide [HSA:2812]
K06260 CD42d, GP5; glycoprotein V (platelet) [HSA:2814]
K06477 CD43, SPN; sialophorin (gpL115, leukosialin, CD43) [HSA:6693]
K06256 CD44; CD44 antigen (homing function and Indian blood group system) [HSA:960]
K06478 CD45, PTPRC; protein tyrosine phosphatase, receptor type, C [HSA:5788]
K04007 CD46, MCP; membrane cofactor protein [HSA:4179]
K06266 CD47; CD47 antigen (Rh-related antigen, integrin-associated signal transducer) [HSA:961]
K06479 CD48; CD48 antigen (B-cell membrane protein) [HSA:962]
K06480 CD49a, ITGA1; integrin, alpha 1 [HSA:3672]
K06481 CD49b, ITGA2; integrin, alpha 2 [HSA:3673]
K06482 CD49c, ITGA3; integrin, alpha 3 [HSA:3675]
K06483 CD49d, ITGA4; integrin, alpha 4 [HSA:3676]
K06484 CD49e, ITGA5; integrin, alpha 5 [HSA:3678]
K06485 CD49f, ITGA6; integrin, alpha 6 [HSA:3655]
K06486 CD50, ICAM3; intercellular adhesion molecule 3 [HSA:3385]
K06487 CD51, ITGAV; integrin, alpha V [HSA:3685]
K06488 CD52; CDW52 antigen (CAMPATH-1 antigen) [HSA:1043]
K06489 CD53; CD53 antigen [HSA:963]
K06490 CD54, ICAM1; intercellular adhesion molecule 1 [HSA:3383]
K04006 CD55, DAF; decay accelerating factor for complement (CD55, Cromer blood group system) [HSA:1604]
K06491 CD56, NCAM1; neural cell adhesion molecule 1 [HSA:4684]
K06492 CD58; CD58 antigen [HSA:965]
K04008 CD59; CD59 antigen p18-20 [HSA:966]
K06493 CD61, ITGB3; integrin, beta 3 [HSA:3690]
K06494 CD62E, SELE; selectin E [HSA:6401]
K06495 CD62L, SELL; selectin L [HSA:6402]
K06496 CD62P, SELP; selectin P [HSA:6403]
K06497 CD63; CD63 antigen (melanoma 1 antigen) [HSA:967]
K06498 CD64, FCGR1A; Fc fragment of IgG, high affinity Ia, receptor for (CD64) [HSA:2209]
K06499 CD66a, CEACAM1; carcinoembryonic antigen-related cell adhesion molecule 1 [HSA:634]
K06499 CD66b, CEACAM8; carcinoembryonic antigen-related cell adhesion molecule 8 [HSA:1088]
K06499 CD66c, CEACAM6; carcinoembryonic antigen-related cell adhesion molecule 6 [HSA:4680]
K06499 CD66d, CEACAM3; carcinoembryonic antigen-related cell adhesion molecule 3 [HSA:1084]
K06499 CD66e, CEACAM5; carcinoembryonic antigen-related cell adhesion molecule 5 [HSA:1048]
K06500 CD66f, PSG1; pregnancy specific beta-1-glycoprotein 1 [HSA:5669]
K06501 CD68; CD68 antigen [HSA:968]
K06502 CD69; CD69 antigen (p60, early T-cell activation antigen) [HSA:969]
K05470 CD70, TNFSF7; tumor necrosis factor (ligand) superfamily, member 7 [HSA:970]
K06503 CD71, TFRC; transferrin receptor (p90, CD71) [HSA:7037]
K06504 CD72; CD72 antigen [HSA:971]
K19970 CD73, NT5E; 5'-nucleotidase, ecto (CD73) [HSA:4907]
K06505 CD74; CD74 antigen (invariant polypeptide of major histocompatibility complex) [HSA:972]
K06506 CD79a; CD79A antigen (immunoglobulin-associated alpha) [HSA:973]
K06507 CD79b; CD79B antigen (immunoglobulin-associated beta) [HSA:974]
K05412 CD80; CD80 antigen (CD28 antigen ligand 1, B7-1 antigen) [HSA:941]
K06508 CD81; CD81 antigen (target of antiproliferative antibody 1) [HSA:975]
K06509 CD82; kangai 1, suppression of tumorigenicity 6, prostate, CD82 antigen [HSA:3732]
K06510 CD83; CD83 antigen (activated B lymphocytes, immunoglobulin superfamily) [HSA:9308]
K06511 CD84; CD84 antigen (leukocyte antigen) [HSA:8832]
K06512 CD85a, LILRB3; leukocyte immunoglobulin-like receptor, subfamily B (with TM and ITIM domains), member 3 [HSA:11025]
K06512 CD85b, LILRB6; leukocyte immunoglobulin-like receptor, subfamily B (with TM and ITIM domains), member 6 [HSA:79168]
K06512 CD85c, LILRB5; leukocyte immunoglobulin-like receptor, subfamily B (with TM and ITIM domains), member 5 [HSA:10990]
K06512 CD85d, LILRB2; leukocyte immunoglobulin-like receptor, subfamily B (with TM and ITIM domains), member 2 [HSA:10288]
K06512 CD85e, LILRA3; leukocyte immunoglobulin-like receptor, subfamily A (without TM domain), member 3 [HSA:11026]
K06512 CD85f, LILRB7; leukocyte immunoglobulin-like receptor, subfamily A (with TM domain), member 5 [HSA:353514]
K06512 CD85g, LILRA4; leukocyte immunoglobulin-like receptor, subfamily A (without TM domain), member 4 [HSA:23547]
K06512 CD85h, LILRA2; leukocyte immunoglobulin-like receptor, subfamily A (with TM domain), member 2 [HSA:11027]
K06512 CD85i, LILRA1; leukocyte immunoglobulin-like receptor, subfamily A (with TM domain), member 1 [HSA:11024]
K06512 CD85j, LILRB1; leukocyte immunoglobulin-like receptor, subfamily B (with TM and ITIM domains), member 1 [HSA:10859]
K06512 CD85k, LILRB4; leukocyte immunoglobulin-like receptor, subfamily B (with TM and ITIM domains), member 4 [HSA:11006]
K05413 CD86; CD86 antigen (CD28 antigen ligand 2, B7-2 antigen) [HSA:942]
K03985 CD87, PLAUR; plasminogen activator, urokinase receptor [HSA:5329]
K04010 CD88, C5R1; complement component 5 receptor 1 (C5a ligand) [HSA:728]
K06513 CD89, FCAR; Fc fragment of IgA, receptor for [HSA:2204]
K06514 CD90, THY1; Thy-1 cell surface antigen [HSA:7070]
K04550 CD91, LRP1; low density lipoprotein-related protein 1 (alpha-2-macroglobulin receptor) [HSA:4035]
K06515 CD92, SLC44A1; solute carrier family 44, member 1 [HSA:23446]
K06702 CD93; CD93 molecule [HSA:22918]
K06516 CD94, KLRD1; killer cell lectin-like receptor subfamily D, member 1 [HSA:3824]
K04390 CD95, FAS; tumor necrosis factor receptor superfamily, member 6 [HSA:355]
K06517 CD96; CD96 antigen [HSA:10225]
K08446 CD97; CD97 antigen [HSA:976]
K06519 CD98, SLC3A2; solute carrier family 3 (activators of dibasic and neutral amino acid transport), member 2 [HSA:6520]
K06520 CD99; CD99 antigen [HSA:4267]
K06521 CD100, SEMA4D; sema domain, immunoglobulin domain (Ig), transmembrane domain (TM) and short cytoplasmic domain, (semaphorin) 4D [HSA:10507]
K06522 CD101, IGSF2; immunoglobulin superfamily, member 2 [HSA:9398]
K06523 CD102, ICAM2; intercellular adhesion molecule 2 [HSA:3384]
K06524 CD103, ITGAE; integrin, alpha E [HSA:3682]
K06525 CD104, ITGB4; integrin, beta 4 [HSA:3691]
K06526 CD105, ENG; endoglin (Osler-Rendu-Weber syndrome 1) [HSA:2022]
K06527 CD106, VCAM1; vascular cell adhesion molecule 1 [HSA:7412]
K06528 CD107a, LAMP1; lysosomal-associated membrane protein 1 [HSA:3916]
K06528 CD107b, LAMP2; lysosomal-associated membrane protein 2 [HSA:3920]
K06529 CD108, SEMA7A; sema domain, immunoglobulin domain (Ig), and GPI membrane anchor, (semaphorin) 7A [HSA:8482]
K06530 CD109; CD109 antigen (Gov platelet alloantigens) [HSA:135228]
K05082 CD110, MPL; myeloproliferative leukemia virus oncogene [HSA:4352]
K06081 CD111, PVRL1; poliovirus receptor-related 1 (herpesvirus entry mediator C, nectin) [HSA:5818]
K06531 CD112, PVRL2; poliovirus receptor-related 2 (herpesvirus entry mediator B) [HSA:5819]
K06592 CD113, PVRL3; poliovirus receptor-related 3 [HSA:25945]
K05061 CD114, CSF3R; colony stimulating factor 3 receptor (granulocyte) [HSA:1441]
K05090 CD115, CSF1R; colony stimulating factor 1 receptor [HSA:1436]
K05066 CD116, CSF2RA; colony stimulating factor 2 receptor, alpha, low-affinity (granulocyte-macrophage) [HSA:1438]
K05091 CD117, KIT; v-kit Hardy-Zuckerman 4 feline sarcoma viral oncogene homolog [HSA:3815]
K05058 CD118, LIFR; leukemia inhibitory factor receptor [HSA:3977]
K05132 CD119, IFNGR1; interferon gamma receptor 1 [HSA:3459]
K03158 CD120a, TNFRSF1A; tumor necrosis factor receptor superfamily, member 1A [HSA:7132]
K05141 CD120b, TNFRSF1B; tumor necrosis factor receptor superfamily, member 1B [HSA:7133]
K04386 CD121a, IL1R1; interleukin 1 receptor, type I [HSA:3554]
K04387 CD121b, IL1R2; interleukin 1 receptor, type II [HSA:7850]
K05069 CD122, IL2RB; interleukin 2 receptor, beta [HSA:3560]
K04737 CD123, IL3RA; interleukin 3 receptor, alpha (low affinity) [HSA:3563]
K05071 CD124, IL4R; interleukin 4 receptor [HSA:3566]
K05067 CD125, IL5RA; interleukin 5 receptor, alpha [HSA:3568]
K05055 CD126, IL6R; interleukin 6 receptor [HSA:3570]
K05072 CD127, IL7R; interleukin 7 receptor [HSA:3575]
K05073 CD129, IL9R; interleukin 9 receptor [HSA:3581]
K05060 CD130, IL6ST; interleukin 6 signal transducer (gp130, oncostatin M receptor) [HSA:3572]
K04738 CD131, CSF2RB; colony stimulating factor 2 receptor, beta, low-affinity (granulocyte-macrophage) [HSA:1439]
K05070 CD132, IL2RG; interleukin 2 receptor, gamma (severe combined immunodeficiency) [HSA:3561]
K06532 CD133, PROM1; prominin 1 [HSA:8842]
K05142 CD134, TNFRSF4; tumor necrosis factor receptor superfamily, member 4 [HSA:7293]
K05092 CD135, FLT3; fms-related tyrosine kinase 3 [HSA:2322]
K05100 CD136, MST1R; macrophage stimulating 1 receptor (c-met-related tyrosine kinase) [HSA:4486]
K05146 CD137, TNFRSF9; tumor necrosis factor receptor superfamily, member 9 [HSA:3604]
K06257 CD138, SDC1; syndecan 1 [HSA:6382]
K04363 CD140a, PDGFRA; platelet-derived growth factor receptor, alpha polypeptide [HSA:5156]
K05089 CD140b, PDGFRB; platelet-derived growth factor receptor, beta polypeptide [HSA:5159]
K03907 CD141, THBD; thrombomodulin [HSA:7056]
K03901 CD142, F3; coagulation factor III (thromboplastin, tissue factor) [HSA:2152]
K01283 CD143, ACE; angiotensin I converting enzyme (peptidyl-dipeptidase A) 1 [HSA:1636]
K06533 CD144, CDH5; cadherin 5, type 2, VE-cadherin (vascular epithelium) [HSA:1003]
K06534 CD146, MCAM; melanoma cell adhesion molecule [HSA:4162]
K06535 CD147, BSG; basigin (OK blood group) [HSA:682]
K05698 CD148, PTPRJ; protein tyrosine phosphatase, receptor type, J [HSA:5795]
K06536 CD150, SLAMF1; signaling lymphocytic activation molecule family member 1 [HSA:6504]
K06537 CD151; CD151 antigen [HSA:977]
K06538 CD152, CTLA4; cytotoxic T-lymphocyte-associated protein 4 [HSA:1493]
K05471 CD153, TNFSF8; tumor necrosis factor (ligand) superfamily, member 8 [HSA:944]
K03161 CD154, CD40LG; tumor necrosis factor (ligand) superfamily, member 5 (hyper-IgM syndrome) [HSA:959]
K06539 CD155, PVR; poliovirus receptor [HSA:5817]
K06540 CD156a, ADAM8; a disintegrin and metalloproteinase domain 8 [HSA:101]
K06059 CD156b, ADAM17; a disintegrin and metalloproteinase domain 17 [HSA:6868]
K06704 CD156c, ADAM10; a disintegrin and metalloproteinase domain 10 [HSA:102]
K18152 CD157, BST1; bone marrow stromal cell antigen 1 [HSA:683]
K07981 CD158a, KIR2DL1; killer cell immunoglobulin-like receptor, two domains, long cytoplasmic tail, 1 [HSA:3802]
K07981 CD158b1, KIR2DL2; killer cell immunoglobulin-like receptor, two domains, long cytoplasmic tail, 2 [HSA:3803]
K07981 CD158b2, KIR2DL3; killer cell immunoglobulin-like receptor, two domains, long cytoplasmic tail, 3 [HSA:3804]
------ CD158c, KIR3DP1; killer cell immunoglobulin-like receptor, three domains, pseudogene 1
K24231 CD158d, KIR2DL4; killer cell immunoglobulin-like receptor, two domains, long cytoplasmic tail, 4 [HSA:3805]
K07980 CD158e, KIR3DL1; killer cell immunoglobulin-like receptor, three domains, long cytoplasmic tail, 1 [HSA:3811]
K24232 CD158f1, KIR2DL5; killer cell immunoglobulin-like receptor, two domains, long cytoplasmic tail, 5 [HSA:57292]
------ CD158f2, KIR2DL5B; killer cell immunoglobulin-like receptor
K07982 CD158g, KIR2DS5; killer cell immunoglobulin-like receptor, two domains, short cytoplasmic tail, 5 [HSA:3810]
K07982 CD158h, KIR2DS1; killer cell immunoglobulin-like receptor, two domains, short cytoplasmic tail, 1 [HSA:3806]
K07982 CD158i, KIR2DS4; killer cell immunoglobulin-like receptor, two domains, short cytoplasmic tail, 4 [HSA:3809]
K07982 CD158j, KIR2DS2; killer cell immunoglobulin-like receptor, two domains, short cytoplasmic tail, 2 [HSA:100132285]
K07980 CD158k, KIR3DL2; killer cell immunoglobulin-like receptor, three domains, long cytoplasmic tail, 3 [HSA:3812]
------ CD158z, KIR3DL3; killer cell immunoglobulin-like receptor
K06541 CD159a, KLRC1; killer cell lectin-like receptor subfamily C, member 1 [HSA:3821]
K24233 CD159c, KLRC2; killer cell lectin-like receptor subfamily C, member 2 [HSA:3822]
K06542 CD160; CD160 antigen [HSA:11126]
K06543 CD161, KLRB1; killer cell lectin-like receptor subfamily B, member 1 [HSA:3820]
K06544 CD162, SELPLG; selectin P ligand [HSA:6404]
K06545 CD163; CD163 antigen [HSA:9332]
K06545 CD163b; Scavenger receptor cysteine-rich type 1 protein M160 [HSA:283316]
K06546 CD164; CD164 antigen, sialomucin [HSA:8763]
K06547 CD166, ALCAM; activated leukocyte cell adhesion molecule [HSA:214]
K05124 CD167a, DDR1; discoidin domain receptor family, member 1 [HSA:780]
K05125 CD167b, DDR2; discoidin domain receptor family, member 2 [HSA:4921]
K06267 CD168, HMMR; hyaluronan-mediated motility receptor (RHAMM) [HSA:3161]
K06548 CD169, SN; sialoadhesin [HSA:6614]
K06549 CD170, SIGLEC5; sialic acid binding Ig-like lectin 5 [HSA:8778]
K06550 CD171, L1CAM; L1 cell adhesion molecule (MASA syndrome, spastic paraplegia 1) [HSA:3897]
K06551 CD172a, PTPNS1; protein tyrosine phosphatase, non-receptor type substrate 1 [HSA:140885]
K06551 CD172b, SIRPB1; signal-regulatory protein beta 1 [HSA:10326]
K06551 CD172g, SIRPB2; signal-regulatory protein beta 2 [HSA:55423]
K06552 CD177; polycythemia rubra vera 1 [HSA:57126]
K04389 CD178, FASLG; tumor necrosis factor (ligand) superfamily, member 6 [HSA:356]
K06553 CD179a, VPREB1; pre-B lymphocyte gene 1 [HSA:7441]
K06554 CD179b, IGLL1; immunoglobulin lambda-like polypeptide 1 [HSA:3543]
K06555 CD180; lymphocyte antigen 64 homolog, radioprotective 105kDa (mouse) [HSA:4064]
K04175 CD181, CXCR1; chemokine (C-X-C motif) receptor 1 [HSA:3577]
K05050 CD182, CXCR2; chemokine (C-X-C motif) receptor 2 [HSA:3579]
K04188 CD183, CXCR3; chemokine (C-X-C motif) receptor 3 [HSA:2833]
K04189 CD184, CXCR4; chemokine (C-X-C motif) receptor 4 [HSA:7852]
K04190 CD185, CXCR5; chemokine (C-X-C motif) receptor 5 [HSA:643]
K04191 CD186, CXCR6; chemokine (C-X-C motif) receptor 6 [HSA:10663]
K04176 CD191, CCR1; chemokine (C-C motif) receptor 1 [HSA:1230]
K04177 CD192, CCR2; chemokine (C-C motif) receptor 2 [HSA:729230]
K04178 CD193, CCR3; chemokine (C-C motif) receptor 3 [HSA:1232]
K04179 CD194, CCR4; chemokine (C-C motif) receptor 4 [HSA:1233]
K04180 CD195, CCR5; chemokine (C-C motif) receptor 5 [HSA:1234]
K04181 CD196, CCR6; chemokine (C-C motif) receptor 6 [HSA:1235]
K04182 CD197, CCR7; chemokine (C-C motif) receptor 7 [HSA:1236]
K04183 CDw198, CCR8; chemokine (C-C motif) receptor 8 [HSA:1237]
K04184 CDw199, CCR9; chemokine (C-C motif) receptor 9 [HSA:10803]
K06556 CD200; antigen identified by monoclonal antibody MRC OX-2 [HSA:4345]
K06557 CD201, PROCR; protein C receptor, endothelial (EPCR) [HSA:10544]
K05121 CD202b, TEK; TEK tyrosine kinase, endothelial [HSA:7010]
K01513 CD203a, ENPP1; ectonucleotide pyrophosphatase/phosphodiesterase 1 [HSA:5167]
K01513 CD203c, ENPP3; ectonucleotide pyrophosphatase/phosphodiesterase 3 [HSA:5169]
K06558 CD204, MSR1; macrophage scavenger receptor 1 [HSA:4481]
K06559 CD205, LY75; lymphocyte antigen 75 [HSA:4065]
K06560 CD206, MRC1; mannose receptor, C type 1 [HSA:4360]
K06561 CD207; CD207 antigen, langerin [HSA:50489]
K06562 CD208, LAMP3; lysosomal-associated membrane protein 3 [HSA:27074]
K06563 CD209; CD209 antigen [HSA:30835]
K05134 CD210, IL10RA; interleukin 10 receptor, alpha [HSA:3587]
K05135 CDw210b, IL10RB; interleukin 10 receptor, beta [HSA:3588]
K05063 CD212, IL12RB1; interleukin 12 receptor, beta 1 [HSA:3594]
K05076 CD213a1, IL13RA1; interleukin 13 receptor, alpha 1 [HSA:3597]
K05077 CD213a2, IL13RA2; interleukin 13 receptor, alpha 2 [HSA:3598]
K05074 CD215, IL15RA; interleukin 15 receptor, alpha [HSA:3601]
K05164 CD217, IL17R; interleukin 17 receptor [HSA:23765]
K05173 CD218a, IL18R1; interleukin 18 receptor 1 [HSA:8809]
K05174 CD218b, IL18RAP; interleukin 18 receptor accessory protein [HSA:8807]
K04527 CD220, INSR; insulin receptor [HSA:3643]
K05087 CD221, IGF1R; insulin-like growth factor 1 receptor [HSA:3480]
K06564 CD222, IGF2R; insulin-like growth factor 2 receptor [HSA:3482]
K06565 CD223, LAG3; lymphocyte-activation gene 3 [HSA:3902]
K18592 CD224, GGT1; gamma-glutamyltransferase 1 [HSA:2678]
K19831 CD225, IFITM1; interferon induced transmembrane protein 1 [HSA:8519]
K06567 CD226; CD226 antigen [HSA:10666]
K06568 CD227, MUC1; mucin 1, transmembrane [HSA:4582]
K06569 CD228, MFI2; antigen p97 (melanoma associated) [HSA:4241]
K06570 CD229, LY9; lymphocyte antigen 9 [HSA:4063]
K05634 CD230, PRNP; prion protein [HSA:5621]
K06571 CD231, TSPAN7; transmembrane 4 superfamily member 2 [HSA:7102]
K06572 CD232, PLXNC1; plexin C1 [HSA:10154]
K06573 CD233, SLC4A1; solute carrier family 4, anion exchanger, member 1 [HSA:6521]
K06574 CD234, DARC; Duffy blood group [HSA:2532]
K06575 CD235a, GYPA; glycophorin A [HSA:2993]
K20925 CD235b, GYPB; glycophorin B [HSA:2994]
K06576 CD236, GYPC; glycophorin C (Gerbich blood group) [HSA:2995]
K06577 CD238, KEL; Kell blood group [HSA:3792]
K06578 CD239, LU; Lutheran blood group (Auberger b antigen included) [HSA:4059]
K06579 CD240CE, RHCE; Rhesus blood group, CcEe antigens [HSA:6006]
K06579 CD240D, RHD; Rhesus blood group, D antigen [HSA:6007]
K06580 CD241, RHAG; Rhesus blood group-associated glycoprotein [HSA:6005]
K06581 CD242, ICAM4; intercellular adhesion molecule 4, Landsteiner-Wiener blood group [HSA:3386]
K05658 CD243, ABCB1; ATP-binding cassette, sub-family B (MDR/TAP), member 1 [HSA:5243]
K06582 CD244; CD244 natural killer cell receptor 2B4 [HSA:51744]
------ CD245; CD245
K05119 CD246, ALK; anaplastic lymphoma kinase (Ki-1) [HSA:238]
K06453 CD247; CD3Z antigen, zeta polypeptide (TiT3 complex) [HSA:919]
K06706 CD248; CD164 sialomucin-like 1 [HSA:57124]
K11141 CD249, ENPEP; glutamyl aminopeptidase (aminopeptidase A) [HSA:2028]
K05469 CD252, TNFSF4; tumor necrosis factor (ligand) superfamily, member 4 [HSA:7292]
K04721 CD253, TNFSF10; tumor necrosis factor (ligand) superfamily, member 10 [HSA:8743]
K05473 CD254, TNFSF11; tumor necrosis factor (ligand) superfamily, member 11 [HSA:8600]
K05475 CD256, TNFSF13; tumor necrosis factor (ligand) superfamily, member 13 [HSA:8741]
K05476 CD257, TNFSF13B; tumor necrosis factor (ligand) superfamily, member 13b [HSA:10673]
K05477 CD258, TNFSF14; tumor necrosis factor (ligand) superfamily, member 14 [HSA:8740]
K04722 CD261, TNFRSF10A; tumor necrosis factor receptor superfamily, member 10a [HSA:8797]
K04722 CD262, TNFRSF10B; tumor necrosis factor receptor superfamily, member 10b [HSA:8795]
K22701 CD263, TNFRSF10C; tumor necrosis factor receptor superfamily, member 10c, decoy without an intracellular domain [HSA:8794]
K22702 CD264, TNFRSF10D; tumor necrosis factor receptor superfamily, member 10d, decoy with truncated death domain [HSA:8793]
K05147 CD265, TNFRSF11A; tumor necrosis factor receptor superfamily, member 11a, activator of NFKB [HSA:8792]
K05149 CD266, TNFRSF12A; tumor necrosis factor receptor superfamily, member 12A [HSA:51330]
K05150 CD267, TNFRSF13B; tumor necrosis factor receptor superfamily, member 13B [HSA:23495]
K05151 CD268, TNFRSF13C; tumor necrosis factor receptor superfamily, member 13C [HSA:115650]
K05153 CD269, TNFRSF17; tumor necrosis factor receptor superfamily, member 17 [HSA:608]
K05152 CD270, TNFRSF14; tumor necrosis factor receptor superfamily, member 14 (herpesvirus entry mediator) [HSA:8764]
K02583 CD271, NGFR; nerve growth factor receptor (TNFR superfamily, member 16) [HSA:4804]
K06707 CD272, BTLA; B and T lymphocyte associated [HSA:151888]
K06708 CD273, PDCD1LG2; programmed cell death 1 ligand 2 [HSA:80380]
K06745 CD274; programmed cell death 1 ligand 1 [HSA:29126]
K06710 CD275, ICOSLG; inducible T-cell co-stimulator ligand [HSA:23308]
K06746 CD276; B7 homolog 3 [HSA:80381]
K06712 CD277, BTN3A1; butyrophilin, subfamily 3, member A1 [HSA:11119]
K06713 CD278, ICOS; inducible T-cell co-stimulator [HSA:29851]
K06744 CD279, PDCD1; programmed cell death 1 [HSA:5133]
K06560 CD280, MRC2; mannose receptor, C type 2 [HSA:9902]
K05398 CD281, TLR1; toll-like receptor 1 [HSA:7096]
K10159 CD282, TLR2; toll-like receptor 2 [HSA:7097]
K05401 CD283, TLR3; toll-like receptor 3 [HSA:7098]
K10160 CD284, TLR4; toll-like receptor 4 [HSA:7099]
K10169 CD286, TLR6; toll-like receptor 6 [HSA:10333]
K10170 CD288, TLR8; toll-like receptor 8 [HSA:51311]
K10161 CD289, TLR9; toll-like receptor 9 [HSA:54106]
K10171 CD290, TLR10; toll-like receptor 10 [HSA:81793]
K04673 CD292, BMPR1A; bone morphogenetic protein receptor, type IA [HSA:657]
K13578 CDw293, BMPR1B; bone morphogenetic protein receptor, type IB [HSA:658]
K06715 CD294, GPR44; G protein-coupled receptor 44 [HSA:11251]
K05062 CD295, LEPR; leptin receptor [HSA:3953]
K06716 CD296, ART1; ADP-ribosyltransferase 1 [HSA:417]
K06717 CD297, ART4; ADP-ribosyltransferase 4, Dombrock blood group [HSA:420]
K01540 CD298, ATP1B3; ATPase, Na+/K+ transporting, beta 3 polypeptide [HSA:483]
K06563 CD299, CLEC4M; CD209 antigen-like [HSA:10332]
K06719 CD300a; leukocyte membrane antigen [HSA:11314]
K06719 CD300c; CMRF35 leukocyte immunoglobulin-like receptor [HSA:10871]
K06721 CD301, CLEC10A; C-type lectin domain family 10, member A [HSA:10462]
K06722 CD302; type I transmembrane C-type lectin receptor DCL-1 [HSA:9936]
K06723 CD303, CLEC4C; C-type lectin, superfamily member 11 [HSA:170482]
K06724 CD304, NRP1; neuropilin 1 [HSA:8829]
K06725 CD305, LAIR1; leukocyte-associated Ig-like receptor 1 [HSA:3903]
K06725 CD306, LAIR2; leukocyte-associated Ig-like receptor 2 [HSA:3904]
K06727 CD307a, FCRL1; Fc receptor-like 1 [HSA:115350]
K06727 CD307b, FCRL2; Fc receptor-like 2 [HSA:79368]
K06727 CD307c, FCRL3; Fc receptor-like 3 [HSA:115352]
K06727 CD307d, FCRL4; Fc receptor-like 4 [HSA:83417]
K06727 CD307e, FCRL5; Fc receptor-like 5 [HSA:83416]
K05098 CD309, KDR; kinase insert domain receptor (a type III receptor tyrosine kinase) [HSA:3791]
K08443 CD312, EMR2; egf-like module containing, mucin-like, hormone receptor-like 2 [HSA:30817]
K06728 CD314, KLRK1; killer cell lectin-like receptor subfamily K, member 1 [HSA:22914]
K06729 CD315, PTGFRN; prostaglandin F2 receptor negative regulator [HSA:5738]
K06730 CD316, IGSF8; immunoglobulin superfamily, member 8 [HSA:93185]
K06731 CD317, BST2; bone marrow stromal cell antigen 2 [HSA:684]
K06732 CD318, CDCP1; CUB domain-containing protein 1 [HSA:64866]
K06733 CD319, SLAMF7; SLAM family member 7 [HSA:57823]
K06734 CD320; 8D6 antigen [HSA:51293]
K06089 CD321, F11R; F11 receptor [HSA:50848]
K06735 CD322, JAM2; junctional adhesion molecule 2 [HSA:58494]
K05689 CD324, CDH1; cadherin 1, type 1, E-cadherin (epithelial) [HSA:999]
K06736 CD325, CDH2; cadherin 2, type 1, N-cadherin (neuronal) [HSA:1000]
K06737 CD326, TACSTD1; tumor-associated calcium signal transducer 1 [HSA:4072]
K06738 CD327, SIGLEC6; sialic acid binding Ig-like lectin 6 [HSA:946]
K06739 CD328, SIGLEC7; sialic acid binding Ig-like lectin 7 [HSA:27036]
K06740 CD329, SIGLEC9; sialic acid binding Ig-like lectin 9 [HSA:27180]
K04362 CD331, FGFR1; fibroblast growth factor receptor 1 [HSA:2260]
K05093 CD332, FGFR2; fibroblast growth factor receptor 2 [HSA:2263]
K05094 CD333, FGFR3; fibroblast growth factor receptor 3 [HSA:2261]
K05095 CD334, FGFR4; fibroblast growth factor receptor 4 [HSA:2264]
K06741 CD335, NCR1; natural cytotoxicity triggering receptor 1 [HSA:9437]
K06742 CD336, NCR2; natural cytotoxicity triggering receptor 2 [HSA:9436]
K06743 CD337, NCR3; natural cytotoxicity triggering receptor 3 [HSA:259197]
K05681 CD338, ABCG2; ATP-binding cassette, sub-family G (WHITE), member 2 [HSA:9429]
K06052 CD339, JAG1; jagged 1 (Alagille syndrome) [HSA:182]
K05083 CD340, ERBB2; v-erb-b2 erythroblastic leukemia viral oncogene homolog 2 [HSA:2064]
K02354 CD344, FZD4; frizzled homolog 4 (Drosophila) [HSA:8322]
K02842 CD349, FZD9; frizzled homolog 9 (Drosophila) [HSA:8326]
K02842 CD350, FZD10; frizzled homolog 10 (Drosophila) [HSA:11211]
K16851 CD351, FCAMR; Fc receptor, IgA, IgM, high affinity [HSA:83953]
K16852 CD352, SLAMF6; SLAM family member 6 [HSA:114836]
K16853 CD353, SLAMF8; SLAM family member 8 [HSA:56833]
K14362 CD354, TREM1; triggering receptor expressed on myeloid cells 1 [HSA:54210]
K16361 CD355, CRTAM; cytotoxic and regulatory T cell molecule [HSA:56253]
K05154 CD357, TNFRSF18; tumor necrosis factor receptor superfamily, member 18 [HSA:8784]
K05157 CD358, TNFRSF21; tumor necrosis factor receptor superfamily, member 21 [HSA:27242]
K05075 CD360, IL21R; interleukin 21 receptor [HSA:50615]
K16854 CD361, EVI2B; ecotropic viral integration site 2B [HSA:2124]
K16336 CD362, SDC2; syndecan 2 [HSA:6383]
K04288 CD363, S1PR1; sphingosine-1-phosphate receptor 1 [HSA:1901]
K20412 CD364, PI16; peptidase inhibitor 16 [HSA:221476]
K20413 CD365, HAVCR1; hepatitis A virus cellular receptor 1 [HSA:26762]
K20414 CD366, HAVCR2; hepatitis A virus cellular receptor 2 [HSA:84868]
K10057 CD367, CLEC4A; C-type lectin domain family 4 member A [HSA:50856]
K10058 CD368, CLEC4D; C-type lectin domain family 4 member D [HSA:338339]
K10074 CD369, CLEC7A; C-type lectin domain family 7 member A [HSA:64581 ]
K17515 CD370, CLEC9A; C-type lectin domain family 9 member A [HSA:283420]
K17516 CD371, CLEC12A; C-type lectin domain family 12 member A [HSA:160364]

[Carbohydrates]
G00243 CD15; Lewis x
G01078 CD15u; Lewis x-sulfated
G00242 CD15s; Sialyl Lewis x
G13076 CD15su; 6-sulfo-sialyl Lewis x
G00092 CD17; CD17, lactosylceramide, LacCer
G13077 CD57; HNK-1
G00113 CD60a; GD3
G00169 CD60b; 9-O-acetyl-GD3
G00182 CD60c; 7-O-acetyl-GD3
G02706 CD65; ceramide-dodecasaccharide, VIM-2
G00197 CD65s; sialylated-dodecasaccharide, VIM-2
G13078 CD75; lactosamines
G13079 CD75s; alpha-2,6-sialylated lactosamines
G00093 CD77; ceramide trihexoside
G07594 CD173; Blood Group H
G00256 CD174, Lewis y
G00023 CD175; Tn
G00035 CD175s; Sialyl-Tn
G00024 CD176; TF

[Other entries]
ccording to the Human Cell Differentiation Molecules organization
